Reaction: 3-oxo-(10Z,13Z,16Z,19Z)-docosatetraenoyl-CoA (MNXM146932) + H(+) (MNXM1) + NADPH (MNXM738702) = NADP(+) (MNXM5) + 3(S)-hydroxy-docosa-10,13,16,19-all-cis-tetraenoyl-CoA (MNXM729369)
Mass and charge balanced.
Compounds:
- 3-oxo-(10Z,13Z,16Z,19Z)-docosatetraenoyl-CoA (MNXM146932; chebi:74334), C43H64N7O18P3S, charge -4, SMILES CC/C=C\C/C=C\C/C=C\C/C=C\CCCCCCC(=O)CC(=O)SCCNC(=O)CCNC(=O)[C@H](O)C(C)(C)COP(=O)([O-])OP(=O)([O-])OC[C@H]1O[C@@H](N2C=NC3=C2N=CN=C3N)[C@H](O)[C@@H]1OP(=O)([O-])[O-]
- H(+) (MNXM1; mnx:PROTON), H, charge 1, SMILES [H+]
- NADPH (MNXM738702; chebi:57783), C21H26N7O17P3, charge -4, SMILES NC(=O)C1=CN([C@@H]2O[C@H](COP(=O)([O-])OP(=O)([O-])OC[C@H]3O[C@@H](N4C=NC5=C4N=CN=C5N)[C@H](OP(=O)([O-])[O-])[C@@H]3O)[C@@H](O)[C@H]2O)C=CC1
- NADP(+) (MNXM5; chebi:58349), C21H25N7O17P3, charge -3, SMILES NC(=O)C1=CC=C[N+]([C@@H]2O[C@H](COP(=O)([O-])OP(=O)([O-])OC[C@H]3O[C@@H](N4C=NC5=C4N=CN=C5N)[C@H](OP(=O)([O-])[O-])[C@@H]3O)[C@@H](O)[C@H]2O)=C1
- 3(S)-hydroxy-docosa-10,13,16,19-all-cis-tetraenoyl-CoA (MNXM729369; biggM:CE4848), C43H66N7O18P3S, charge -4, SMILES CC/C=C\C/C=C\C/C=C\CC=CCCCCCC[C@H](O)CC(=O)SCCNC(=O)CCNC(=O)[C@H](O)C(C)(C)COP(=O)([O-])OP(=O)([O-])OC[C@@H]1O[C@H](N2C=NC3=C(N)N=CN=C32)[C@H](O)[C@@H]1OP(=O)([O-])[O-]

The same reaction in each source database:
- BiGG: Nicotinamide adenine dinucleotide phosphate + 3(S)-hydroxy-docosa-10,13,16,19-all-cis-tetraenoyl-CoA = H+ + Nicotinamide adenine dinucleotide phosphate - reduced + 3-oxo-docosa-10,13,16,19-all-cis-tetraenoyl-CoA

Names: RE3171

Source identifiers: BiGG RE3171C
MetaNetX MNXR103822
